Transcription Factor Zbtb20 as a Regulator of Malignancy and Its Practical Applications
Transcription Factor Zbtb20 as a Regulator of Malignancy and Its Practical Applications. Dimo Stoyanov, et al. Int J Mol Sci. 2023 Sep;24(18):13763. PMC10530547, F3

AML—Lnc RNAs, miRs, and circular RNAs regulate Zbtb20 levels in AML; breast cancers, similar to AML, are regulated by a myriad of non-coding RNAs. GAC—Zbtb20 expression is increased during inflammation and is involved in the induction of the proinflammatory NF-kB pathway. Increased activity and synthesis of MMPs, necessary for migration, is most likely a result of the NF-kB activation. GBM—miRs help suppress Zbtb20. HCC—regulatory pathway through FOXO1 is also present in HCC. An alternative HCC phenotype is possible through CUX1 signaling with concomitant Zbtb20 repression. NSCLC—Zbtb20 can influence proliferation through the FOXO1 pathway. Inflammation seems to upregulate Zbtb20 expression here as well. Liver regeneration—Zbtb20 facilitates EGFR induction which is found in some HHC. Abbreviations: AML, acute myeloid leukemia; GAC, gastric adenocarcinoma; GBM, glioblastoma multiforme; HCC, hepatocellular carcinoma; Lnc RNAs, long noncoding RNAs; NSCLC, non-small-cell lung carcinoma.

Automatic matches of the figure's words to Homo sapiens gene names (unchecked): MMP2, MMP9, MIR378A, MIR214, CUX1, MIR122, ZBTB20, PPARG, CTNNB1, MIR634, EGFR, AFP, CCND1
